iACB23LX: Novel high-quality model of A. baumannii ATCC 17978 (BioModels MODEL2309120001): Biosynthesis of unsaturated fatty acids
Organism: Acinetobacter baumannii ATCC 17978
3 reactions and 4 genes.

1. Stearoyl CoA desaturase  n C180CoA   n C181CoA, EC 1.14.19.1
   H+ + NADPH + O2 + Stearoyl-CoA (n-C18:0CoA) => 2 H2O + NADP+ + Octadecenoyl-CoA (n-C18:1CoA)  (cytosol)
   Genes: YP_001083138.1 or YP_001085889.1
   KEGG R12048; MetaNetX MNXR97240

2. Fatty-acid-CoA thioesterase (hexadecanoate), EC 3.1.2.2, 3.1.2.22
   H2O + Palmitoyl-CoA (n-C16:0CoA) => CoA + H+ + Hexadecanoate (n-C16:0)  (cytosol)
   Genes: YP_001083967.1 or YP_001086089.1
   Rhea 16645, 16646; KEGG R01274; MetaNetX MNXR99131

3. Fatty-acid-CoA thioesterase (octadecanoate), EC 3.1.2.2
   H2O + Stearoyl-CoA (n-C18:0CoA) => CoA + H+ + Octadecanoate (n-C18:0)  (cytosol)
   Genes: YP_001086089.1
   Rhea 30139, 30140; KEGG R08174; MetaNetX MNXR99133